Type: protein
Organism: Homo sapiens

Targets:
- [this protein] up-regulates the activity of DLG4 by binding. PMID 9115257
- [this protein] up-regulates the activity of SHANK1 by relocalization. PMID 28179641
- [this protein] up-regulates the activity of SHANK2 by relocalization. PMID 28179641
- [this protein] up-regulates the activity of SHANK3 by relocalization. PMID 28179641

Regulator: DLGAP3
Identifier: O95886
Protein name: DLG-associated protein 3